Ortholog: stage II sporulation protein P
KEGG ortholog K06385
Symbol: spoIIP

## Functional classification
  KEGG Orthology (KO) > Not Included in Pathway or Brite > Unclassified: signaling and cellular processes > Cell growth

## Genes in model organisms
  Bacillus subtilis subsp. subtilis 168: spoIIP

## References
  Frandsen N and Stragier P. Identification and characterization of the Bacillus subtilis spoIIP locus. J Bacteriol 177:716-22 (1995) PMID:7836306
